# Chronic mucocutaneous candidiasis
KEGG disease H01109
Also called: Familial candidiasis (CANDF)
Category: Immune system disease

Chronic mucocutaneous candidiasis (CMC) is manifested as a primary immunodeficiency characterized by persistent or recurrent infections of the mucosa or the skin with candida species. Most cases are sporadic, but both autosomal dominant inheritance and autosomal recessive inheritance have been described. It has been reported that CMC is caused by mutations in components of a signaling pathway involving the cytokine interleukin-17.

## Genes
* (CANDF2) CARD9 (caspase recruitment domain family member 9)
* (CANDF4) CLEC7A (C-type lectin domain containing 7A)
* (CANDF5) IL17RA (interleukin 17 receptor A)
* (CANDF6) IL17F (interleukin 17F)
* (CANDF7) STAT1 (signal transducer and activator of transcription 1)
* (CANDF8) TRAF3IP2 (TRAF3 interacting protein 2)
* (CANDF9) IL17RC (interleukin 17 receptor C)

## Pathways
* IL-17 signaling pathway (hsa04657)
* C-type lectin receptor signaling pathway (hsa04625)
* Cytokine-cytokine receptor interaction (hsa04060)
* NOD-like receptor signaling pathway (hsa04621)
* Th17 cell differentiation (hsa04659)

## Networks
* JAK-STAT signaling (nt06518)

## Drugs
* Nystatin and triamcinolone acetonide

## Parent group
* Candidiasis

## Classification
* Human diseases in ICD-11 classification > 01 Certain infectious or parasitic diseases > Mycoses > 1F23  Candidosis
* Pathway-based classification of diseases > Signal transduction > nt06518  JAK-STAT signaling

## Cross-references
* ICD-11: 1F23.14
* MeSH: D002178
* OMIM: 212050 613108 613953 613956 614162 615527 616445

## References
* Glocker EO et al. A homozygous CARD9 mutation in a family with susceptibility to fungal infections. N Engl J Med 361:1727-35 (2009) PMID:19864672 [CANDF2]
* Ferwerda B et al. Human dectin-1 deficiency and mucocutaneous fungal infections. N Engl J Med 361:1760-7 (2009) PMID:19864674 [CANDF4]
* Puel A et al. Chronic mucocutaneous candidiasis in humans with inborn errors of interleukin-17 immunity. Science 332:65-8 (2011) PMID:21350122 [CANDF5_6]
* Liu L et al. Gain-of-function human STAT1 mutations impair IL-17 immunity and underlie chronic mucocutaneous candidiasis. J Exp Med 208:1635-48 (2011) PMID:21727188 [CANDF7]
* Boisson B et al. An ACT1 mutation selectively abolishes interleukin-17 responses in humans with chronic mucocutaneous candidiasis. Immunity 39:676-86 (2013) PMID:24120361 [CANDF8]
* Ling Y et al. Inherited IL-17RC deficiency in patients with chronic mucocutaneous candidiasis. J Exp Med 212:619-31 (2015) PMID:25918342 [CANDF9]
